Enzyme: precondylocarpine acetate reductase
EC 1.3.1.128
Class: Oxidoreductases > Acting on the CH-CH group of donors > With NAD+ or NADP+ as acceptor
Systematic name: precondylocarpine acetate:NADP+ oxidoreductase
Also called: DPAS (gene name); dihydroprecondylocarpine acetate synthase

Reaction:
- dehydrosecondine + acetate + NADP+ = precondylocarpine acetate + NADPH + H+ (overall reaction)
- (1a) dihydroprecondylocarpine acetate + NADP+ = precondylocarpine acetate + NADPH + H+
- (1b) dihydroprecondylocarpine acetate (enamine form) = dihydroprecondylocarpine acetate (spontaneous)
- (1c) dehydrosecondine + acetate = dihydroprecondylocarpine acetate (enamine form) (spontaneous)

Reactions in KEGG:
- Dehydrosecodine + Acetate + NADP+ <=> Precondylocarpine acetate + NADPH + H+ (R13445)
- Dihydroprecondylocarpine acetate + NADP+ <=> Precondylocarpine acetate + NADPH + H+ (R13345)
- Dihydroprecondylocarpine acetate <=> Dehydrosecodine + Acetate (R13376)

Substrates:
- dehydrosecondine; acetate; NADP+; dihydroprecondylocarpine acetate

Products:
- precondylocarpine acetate; NADPH; H+; dihydroprecondylocarpine acetate

Pathways:
- Indole alkaloid biosynthesis (map00901)
- Metabolic pathways (map01100)
- Biosynthesis of secondary metabolites (map01110)

Comment:
- The enzyme, characterized from the plant Catharanthus roseus (Madagascar periwinkle), participates in a pathway that leads to the production of a number of monoterpene alkaloids, as well as the bisindole alkaloids vinblastine and vincristine, which are used as anticancer drugs. The enzyme forms the iminium ion form of dihydroprecondylocarpine acetate, which spontaneously rearranges and undergoes deacylation, producing dehydrosecodine.

Orthologs:
- dihydroprecondylocarpine acetate synthase (DPAS, K27793)

History:
- EC 1.3.1.128 created 2024

References:
- Caputi L et al. Missing enzymes in the biosynthesis of the anticancer drug vinblastine in Madagascar periwinkle. Science 360:1235-1239 (2018) PMID:29724909
- Caputi L et al. Structural basis of cycloaddition in biosynthesis of iboga and aspidosperma alkaloids. Nat Chem Biol 16:383-386 (2020) PMID:32066966
- DeMars MD 2nd and O'Connor SE. Evolution and diversification of carboxylesterase-like [4+2] cyclases in aspidosperma and iboga alkaloid biosynthesis. Proc Natl Acad Sci U S A 121:e2318586121 (2024) PMID:38319969
